LINC02104 (Homo sapiens): relations recorded in Comparative Toxicogenomics Database

LINC02104 is affected by sodium arsenite [PMID 29301061].